MNXR145642: glycogen phosphorylase

Reaction: maltoheptaose (MNXM1092276) + phosphate (MNXM9) = alpha-D-glucose 1-phosphate (MNXM1364214) + maltohexaose (MNXM728029)
Mass and charge balanced.
EC numbers: 2.4.1.1 (glycogen phosphorylase)

The same reaction in each source database:
- SABIO-RK 7988: Phosphate + Maltoheptaose = alpha-D-Glucose 1-phosphate + Maltohexaose
